BMP9 signaling pathway (Human)
GO-CAM causal activity model. Organism: Homo sapiens.

Activities in causal order:
1. growth factor activity, enabled by GDF2 [direct assay: PMID 7664647]
   input: ACVRL1 [PMID 22718755]; ACVR2B [PMID 22718755]
   occurs in: extracellular region [PMID 18309101]
   part of: BMP signaling pathway [PMID 19366699]
   directly positively regulates (+) step 3 (ACVR2B activin receptor activity, type II) [direct assay: PMID 7664647]; step 2 (BMPR2 activin receptor activity, type II) [direct assay: PMID 7664647]
2. activin receptor activity, type II, enabled by BMPR2 [direct assay: PMID 19366699]
   occurs in: plasma membrane [PMID 25187962]
   part of: BMP signaling pathway [PMID 18436533]
   directly positively regulates (+) step 4 (ACVRL1 activin receptor activity, type I) [direct assay: PMID 19366699]
3. activin receptor activity, type II, enabled by ACVR2B [author statement supported by traceable reference, direct assay: PMID 8395525, PMID 8622651]
   occurs in: plasma membrane [GO_REF:0000033]
   part of: BMP signaling pathway [PMID 8622651]
   directly positively regulates (+) step 4 (ACVRL1 activin receptor activity, type I) [author statement supported by traceable reference, direct assay: PMID 8395525, PMID 8622651]
4. activin receptor activity, type I, enabled by ACVRL1 [direct assay: PMID 22718755]
   input: SMAD1 [PMID 9748228]
   occurs in: plasma membrane [PMID 26176610]
   part of: BMP signaling pathway [PMID 22718755]
   directly positively regulates (+) step 5 (SMAD1 DNA-binding transcription factor activity, RNA polymerase II-specific) [direct assay: PMID 22718755]
5. DNA-binding transcription factor activity, RNA polymerase II-specific, enabled by SMAD1 [biological aspect of ancestor: GO_REF:0000033]
   occurs in: chromatin [PMID 8653785]
   part of: BMP signaling pathway [PMID 8653785]

Gene products: ACVR2B, ACVRL1, BMPR2, GDF2, SMAD1